# STAM

Organism: Homo sapiens

## Subunits
Signal transducing adapter molecule 1 (STAM, UniProt Q92783). Involved in intracellular signal transduction mediated by cytokines and growth factors. Upon IL-2 and GM-CSL stimulation, it plays a role in signaling leading to DNA synthesis and MYC induction. May also play a role in T-cell development. Involved in down-regulation of receptor tyrosine kinase via multivesicular body (MVBs) when complexed with HGS (ESCRT-0 complex). The ESCRT-0 complex binds ubiquitin and acts as sorting machinery that recognizes ubiquitinated receptors and transfers them to further sequential lysosomal sorting/trafficking processes.
Signal transducing adapter molecule 2 (STAM2, UniProt O75886). Involved in intracellular signal transduction mediated by cytokines and growth factors. Upon IL-2 and GM-CSL stimulation, it plays a role in signaling leading to DNA synthesis and MYC induction. May also play a role in T-cell development. Involved in down-regulation of receptor tyrosine kinase via multivesicular body (MVBs) when complexed with HGS (ESCRT-0 complex). The ESCRT-0 complex binds ubiquitin and acts as sorting machinery that recognizes ubiquitinated receptors and transfers them to further sequential lysosomal sorting/trafficking processes (By similarity).

## Reactions it takes part in
Tyrosine-protein phosphatase non-receptor type 2 + Tyrosine-protein phosphatase non-receptor type 6 + STAM + ECS Complex => Receptor+JAK
STAM => Receptor+JAK